# caveolin 2
KEGG ortholog K12958
Symbol: CAV2

## Pathways
  Endocytosis (map04144)
  Focal adhesion (map04510)
  Prion disease (map05020)
  Bacterial invasion of epithelial cells (map05100)
  Proteoglycans in cancer (map05205)
  Fluid shear stress and atherosclerosis (map05418)

## Functional classification
  KEGG Orthology (KO) > Brite Hierarchies > Protein families: genetic information processing > Membrane trafficking
  Membrane trafficking > Endocytosis > Lipid raft mediated endocytosis > Caveolin-mediated endocytosis

## Genes in model organisms
  Homo sapiens (human): CAV2
  Mus musculus (house mouse): Cav2
  Caenorhabditis elegans (nematode): cav-2
  Rattus norvegicus (rat): Cav2
  Danio rerio (zebrafish): cav4a, cav2, cav4b

## References
  Kwon H et al. Caveolin-2 regulation of STAT3 transcriptional activation in response to insulin. Biochim Biophys Acta 1793:1325-33 (2009) doi:10.1016/j.bbamcr.2009.04.015
  Scherer PE et al. Identification, sequence, and expression of caveolin-2 defines a caveolin gene family. Proc Natl Acad Sci U S A 93:131-5 (1996) PMID:8552590
